Isopentadecanoyllipoteichoic acid (n=24), linked, glucose substituted (cpd15761) in ModelSEED biochemistry

formula C261H468O255P24, charge -24, mass 8424.0

Formed in:
- 24 UDP-glucose + Isopentadecanoyllipoteichoic acid (n=24), linked, unsubstituted <=> 24 UDP + 24 H+ + Isopentadecanoyllipoteichoic acid (n=24), linked, glucose substituted (rxn10304, EC 2.4.1.52)
Consumed in:
- 0.004866 Palmitoyllipoteichoic acid (n=24), linked, unsubstituted + 0.001122 Myristoyllipoteichoic acid (n=24), linked, unsubstituted + 0.001761 Stearoyllipoteichoic acid (n=24), linked, unsubstituted + 0.003687 Isoheptadecanoyllipoteichoic acid (n=24), linked, unsubstituted + 0.008667 Anteisoheptadecanoyllipoteichoic acid (n=24), linked, unsubstituted + 0.0005365 Isotetradecanoyllipoteichoic acid (n=24), linked, unsubstituted + 0.009356 Isopentadecanoyllipoteichoic acid (n=24), linked, unsubstituted + 0.01585 Anteisopentadecanoyllipoteichoic acid (n=24), linked, unsubstituted + 0.002264 Isohexadecanoyllipoteichoic acid (n=24), linked, unsubstituted + 0.002269 Palmitoyllipoteichoic acid (n=24), linked, glucose substituted + 0.0005201 Myristoyllipoteichoic acid (n=24), linked, glucose substituted + 0.0008257 Stearoyllipoteichoic acid (n=24), linked, glucose substituted + 0.001724 Isoheptadecanoyllipoteichoic acid (n=24), linked, glucose substituted + 0.004053 Anteisoheptadecanoyllipoteichoic acid (n=24), linked, glucose substituted + 0.0002488 Isotetradecanoyllipoteichoic acid (n=24), linked, glucose substituted + 0.00435 Isopentadecanoyllipoteichoic acid (n=24), linked, glucose substituted + 0.00737 Anteisopentadecanoyllipoteichoic acid (n=24), linked, glucose substituted + 0.001056 Isohexadecanoyllipoteichoic acid (n=24), linked, glucose substituted + 0.002032 Palmitoyllipoteichoic acid (n=24), linked, N-acetyl-D-glucosamine + 0.0004655 Myristoyllipoteichoic acid (n=24), linked, N-acetyl-D-glucosamine + 0.0007401 Stearoyllipoteichoic acid (n=24), linked, N-acetyl-D-glucosamine + 0.001545 Isoheptadecanoyllipoteichoic acid (n=24), linked, N-acetyl-D-glucosamine + 0.003631 Anteisoheptadecanoyllipoteichoic acid (n=24), linked, N-acetyl-D-glucosamine + 0.0002227 Isotetradecanoyllipoteichoic acid (n=24), linked, N-acetyl-D-glucosamine + 0.003895 Isopentadecanoyllipoteichoic acid (n=24), linked, N-acetyl-D-glucosamine + 0.006599 Anteisopentadecanoyllipoteichoic acid (n=24), linked, N-acetyl-D-glucosamine + 0.0009457 Isohexadecanoyllipoteichoic acid (n=24), linked, N-acetyl-D-glucosamine + 0.006441 Palmitoyllipoteichoic acid (n=24), linked, D-alanine substituted + 0.00148 Myristoyllipoteichoic acid (n=24), linked, D-alanine substituted + 0.002339 Stearoyllipoteichoic acid (n=24), linked, D-alanine substituted + 0.004889 Isoheptadecanoyllipoteichoic acid (n=24), linked, D-alanine substituted + 0.01149 Anteisoheptadecanoyllipoteichoic acid (n=24), linked, D-alanine substituted + 0.0007078 Isotetradecanoyllipoteichoic acid (n=24), linked, D-alanine substituted + 0.01236 Isopentadecanoyllipoteichoic acid (n=24), linked, D-alanine substituted + 0.02094 Anteisopentadecanoyllipoteichoic acid (n=24), linked, D-alanine substituted + 0.002997 Isohexadecanoyllipoteichoic acid (n=24), linked, D-alanine substituted <=> Lipoteichoic acid content (rxn10200)
- 2.95e-05 Isoheptadecanoyllipoteichoic acid (n=24), linked, glucose substituted + 2.98e-05 Isotetradecanoyllipoteichoic acid (n=24), linked, glucose substituted + 2.97e-05 Isopentadecanoyllipoteichoic acid (n=24), linked, glucose substituted + 2.96e-05 Isohexadecanoyllipoteichoic acid (n=24), linked, glucose substituted <=> Isobranched, glucose lipoteichoic acid (rxn12475)